BCL2L12: pathway-derived functional interactions
Reactome functional interaction network. Organism: Homo sapiens.

BCL2L12 is acted on by [expression control] ELK4, SRF.